MNXR165379: reaction in the MetaNetX namespace

Reaction: H(+) (MNXM1) [side 1] + ADP (MNXM40333) [side 1] + D-selenomethionine (MNXM48612) [side 1] + phosphate (MNXM9) [side 1] = ATP (MNXM3) [side 1] + D-selenomethionine (MNXM48612) [side 2] + H2O (WATER) [side 1]
Mass and charge balanced. Transport between compartments.
Compounds:
- H(+) (MNXM1; mnx:PROTON), H, charge 1, SMILES [H+]
- ADP (MNXM40333; chebi:456216), C10H12N5O10P2, charge -3, SMILES NC1=NC=NC2=C1N=CN2[C@@H]1O[C@H](COP(=O)([O-])OP(=O)([O-])[O-])[C@@H](O)[C@H]1O
- D-selenomethionine (MNXM48612; chebi:30022), C5H11NO2Se, charge 0, SMILES C[Se]CC[C@@H](N)C(=O)O
- phosphate (MNXM9; chebi:43474), HO4P, charge -2, SMILES [H]OP(=O)([O-])[O-]
- ATP (MNXM3; chebi:30616), C10H12N5O13P3, charge -4, SMILES NC1=NC=NC2=C1N=CN2[C@@H]1O[C@H](COP(=O)([O-])OP(=O)([O-])OP(=O)([O-])[O-])[C@@H](O)[C@H]1O
- H2O (WATER; mnx:WATER), H2O, charge 0, SMILES [H]O[H]

The same reaction in each source database:
- MetaCyc TRANS-RXN-383: D-selenomethionine [outside] + ATP [inside] + H2O [inside] => D-selenomethionine [inside] + ADP [inside] + phosphate [inside] + H+ [inside]
